# oxandrolone
Type: chemical
Organism: Homo sapiens
Identifier: CHEBI:7820

Targets:
oxandrolone (chemical) up-regulates the activity of AR by chemical activation. PMID 10077001